Organism: Limosilactobacillus reuteri subsp. reuteri (strain JCM 1112) (Lactobacillus reuteri)

Sub-pathway: D-ribose 5-phosphate from D-ribulose 5-phosphate (non-oxidative stage)
Step 1 of 1: Ribose-5-phosphate isomerase A, gene rpiA (LAR_0286), UniProt B2G5S0, EC 5.3.1.6
  aldehydo-D-ribose 5-phosphate = D-ribulose 5-phosphate [RHEA:14657]
  Evidence for the pathway: by sequence model

Pathway: pentose phosphate pathway (carbohydrate degradation) in Limosilactobacillus reuteri subsp. reuteri (strain JCM 1112) (Lactobacillus reuteri).
